TLR4 interactor with leucine rich repeats (gene TRIL, UniProt Q7L0X0, HMDBP13754); also called Leucine-rich repeat-containing protein KIAA0644

Organism: Homo sapiens
Specific function: Component of the TLR4 signaling complex. Mediates the innate immune response to bacterial lipopolysaccharide (LPS) leading to cytokine secretion.
Domains: LRRCT; (PF01463), LRR_8 (PF13855)

Associated metabolites:
Lipopolysaccharide

Gene Ontology:
Biological process: toll-like receptor 4 signaling pathway; inflammatory response; regulation of cytokine production involved in immune response; innate immune response
Cellular component: lipopolysaccharide receptor complex; extracellular space; extracellular matrix
Molecular function: lipopolysaccharide binding

References:
PMID 15489334, PMID 12690205, PMID 12853948, PMID 9734811, PMID 19710467, PMID 26477546